# Peptidases and proteinases (Plasmodium spp.)
Class: protein

Members:
1. Plasmodium falciparum plasmepsin V
2. Plasmodium falciparum plasmepsin X
3. Plasmodium falciparum proteasome subunit beta type-5
4. Plasmodium falciparum subtilisin-like protease 1